potassium tetraperoxochromate
Mus musculus, Comparative Toxicogenomics Database, MeSH C019537

Potassium tetraperoxochromate results in increased secretion of protein:
- Il6, Tnf (PMID 29175419)

Interactions in context:
- TLR4 gene mutant form inhibits the reaction [potassium tetraperoxochromate results in increased secretion of IL6 protein] (PMID 29175419)
- ethyl 6-(N-(2-chloro-4-fluorophenyl)sulfamoyl)cyclohex-1-ene-1-carboxylate inhibits the reaction [potassium tetraperoxochromate results in increased degradation of NFKBIA protein] (PMID 29175419)
- potassium tetraperoxochromate results in increased phosphorylation of and results in increased degradation of NFKBIA protein (PMID 29175419)
- ethyl 6-(N-(2-chloro-4-fluorophenyl)sulfamoyl)cyclohex-1-ene-1-carboxylate inhibits the reaction [potassium tetraperoxochromate results in increased activity of RELA protein] (PMID 29175419)
- potassium tetraperoxochromate affects the localization of and results in increased activity of RELA protein (PMID 29175419)
- TLR4 gene mutant form inhibits the reaction [potassium tetraperoxochromate results in increased secretion of TNF protein] (PMID 29175419)
- ethyl 6-(N-(2-chloro-4-fluorophenyl)sulfamoyl)cyclohex-1-ene-1-carboxylate inhibits the reaction [potassium tetraperoxochromate results in increased secretion of TNF protein] (PMID 29175419)

Effects on cell and tissue processes:
- potassium tetraperoxochromate results in decreased cell redox homeostasis, in RAW 264.7 Cells (PMID 29175419)
- [potassium tetraperoxochromate results in decreased cell redox homeostasis] which results in decreased abundance of Antioxidants, in RAW 264.7 Cells (PMID 29175419)
- EUK-134 inhibits the reaction [potassium tetraperoxochromate results in increased lipid oxidation], in RAW 264.7 Cells (PMID 29175419)
- EUK-134 inhibits the reaction [[potassium tetraperoxochromate results in increased lipid oxidation] which results in increased abundance of Thiobarbituric Acid Reactive Substances], in RAW 264.7 Cells (PMID 29175419)
- potassium tetraperoxochromate results in increased lipid oxidation, in RAW 264.7 Cells (PMID 29175419)
- [potassium tetraperoxochromate results in increased lipid oxidation] which results in increased abundance of Thiobarbituric Acid Reactive Substances, in RAW 264.7 Cells (PMID 29175419)
- ethyl 6-(N-(2-chloro-4-fluorophenyl)sulfamoyl)cyclohex-1-ene-1-carboxylate inhibits the reaction [potassium tetraperoxochromate results in increased positive regulation of NF-kappaB transcription factor activity], in RAW 264.7 Cells (PMID 29175419)
- EUK-134 inhibits the reaction [potassium tetraperoxochromate results in increased positive regulation of NF-kappaB transcription factor activity], in RAW 264.7 Cells (PMID 29175419)
- potassium tetraperoxochromate results in increased positive regulation of NF-kappaB transcription factor activity, in RAW 264.7 Cells (PMID 29175419)
- TLR4 protein promotes the reaction [potassium tetraperoxochromate results in increased positive regulation of NF-kappaB transcription factor activity], in RAW 264.7 Cells (PMID 29175419)
- potassium tetraperoxochromate results in increased positive regulation of protein import into nucleus, in RAW 264.7 Cells (PMID 29175419)
- [potassium tetraperoxochromate results in increased positive regulation of protein import into nucleus] which affects the localization of RELA protein, in RAW 264.7 Cells (PMID 29175419)
- potassium tetraperoxochromate results in increased positive regulation of reactive oxygen species biosynthetic process, in RAW 264.7 Cells (PMID 29175419)
